Sodium iodide I 125 (USAN)
KEGG drug D05863
Also called: Sodium iodide (125I) (INN); Iodotope I-125 (TN)

[Properties]
- Formula: NaI
- Exact mass: 147.8944
- Mol weight: 149.89

[Efficacy]
- Diagnostic aid, Radioactive agent

[Comment]
- Diagnostic aid (thyroid function determination)

[Cross-references]
- CAS: 24359-64-6
- PubChem: 47207524
- J-GLOBAL: J287.230G
